# Subcutaneous adipose tissue
Organism: Homo sapiens
Source: UniProt tissue, tissue

Members (8):
- ADGRF5, AQP10, CIDEA, CPPED1, ITLN1, METRNL, NOCT, ZFP69